(2Z,10Z)-3-hydroxy-5,17-dioxo-4,5-secoestra-2,10-diene-3-oate + NH4(+) = pyridinestrone carboxylate + 2 H2O + H(+)
Rhea reaction RHEA:53664

Participants:
- (2Z,10Z)-3-hydroxy-5,17-dioxo-4,5-secoestra-2,10-diene-3-oate: CHEBI:137521; formula C18H21O5, charge -1; SMILES C[C@]12CC[C@@H]3/C(=C/C=C(\O)C(=O)[O-])C(=O)CC[C@H]3[C@@H]1CCC2=O
- NH4(+) [ammonium]: CHEBI:28938; formula H4N, charge 1; SMILES [NH4+]
- pyridinestrone carboxylate [pyridinestrone-3-carboxylate]: CHEBI:137549; formula C18H20NO3, charge -1; SMILES C[C@]12CC[C@@H]3c4ccc(C(=O)[O-])nc4CC[C@H]3[C@@H]1CCC2=O
- H(+) [hydron]: CHEBI:15378; formula H, charge 1; SMILES [H+]
- 2 x H2O [water]: CHEBI:15377; formula H2O, charge 0; SMILES O
Reaction SMILES (left to right): [H][C@@]12CCC(=O)[C@@]1(C)CC[C@]1([H])/C(=C/C=C(\O)C(=O)[O-])C(=O)CC[C@@]21[H].[H][N+]([H])([H])[H]>>[H][C@@]12CCC3=C(C=CC(C(=O)[O-])=N3)[C@@]1([H])CC[C@]1(C)C(=O)CC[C@@]21[H].[H]O[H].[H]O[H].[H+]
Status: approved, chemically balanced.
Comment: This reaction can occur spontaneously. A nonenzymatic (abiotic) reaction in the 4,5-seco pathway of aerobic estrogen degradation by the bacterium Sphingomonas sp. strain KC8. RHEA:53664 part of RHEA:57684

Literature: PMID:28552583
